Category: Lipoyl
Organism: Homo sapiens
Source: UniProt keyword, keyword

Members (5):
- DBT, DLAT, DLST, GCSH, PDHX